Organism: Homo sapiens
Source: DisGeNet, disease

Members (13):
1. CD19, CD81, CR2, ICOS, IKZF1, IL21, MS4A1, NFKB1, NFKB2, PRKCD, TNFRSF13B, TNFRSF13C, TNFSF12

Category: Common Variable Immunodeficiency